Reaction: L-galactose + phosphate = alpha-D-galactose 1-phosphate + H2O
Mass and charge balanced.
Compounds:
- L-galactose (MNXM1092989; chebi:37619), C6H12O6, charge 0, SMILES OC[C@@H]1OC(O)[C@@H](O)[C@H](O)[C@@H]1O
- phosphate (MNXM9; chebi:43474), HO4P, charge -2, SMILES [H]OP(=O)([O-])[O-]
- alpha-D-galactose 1-phosphate (MNXM1364213; chebi:58336), C6H11O9P, charge -2, SMILES O=P([O-])([O-])O[C@H]1O[C@H](CO)[C@H](O)[C@H](O)[C@H]1O
- H2O (WATER; mnx:WATER), H2O, charge 0, SMILES [H]O[H]

The same reaction in each source database:
- BiGG: Phosphate + L-Galactose = Alpha-D-Galactose 1-phosphate + H2O H2O

Names: Galactose-1-phosphate phosphatase

Source identifiers: BiGG GAL1PP_c
MetaNetX MNXR157510
